18alpha-glycyrrhetinic acid
Mus musculus, Comparative Toxicogenomics Database, MeSH C119129

18alpha-glycyrrhetinic acid results in decreased activity of protein:
- Hsd11b1, Hsd11b2 (PMID 24135201)
- Pik3cd, Pik3cg (PMID 21644799)

Interactions in context:
- 18alpha-glycyrrhetinic acid inhibits the reaction [1-Naphthylisothiocyanate results in increased expression of ABCB11 mRNA] (PMID 28549656)
- 18alpha-glycyrrhetinic acid inhibits the reaction [1-Naphthylisothiocyanate results in increased expression of ABCB4 mRNA] (PMID 28549656)
- 18alpha-glycyrrhetinic acid inhibits the reaction [1-Naphthylisothiocyanate results in decreased expression of ABCC1 mRNA] (PMID 28549656)
- 18alpha-glycyrrhetinic acid affects the reaction [1-Naphthylisothiocyanate affects the expression of ABCC3 mRNA] (PMID 28549656)
- 18alpha-glycyrrhetinic acid inhibits the reaction [1-Naphthylisothiocyanate results in decreased expression of ABCG5 mRNA] (PMID 28549656)
- 18alpha-glycyrrhetinic acid affects the reaction [1-Naphthylisothiocyanate affects the expression of ACAT2 mRNA] (PMID 28549656)
- 18alpha-glycyrrhetinic acid inhibits the reaction [BMP2 protein results in increased activity of ALPL protein] (PMID 21910061)
- 18alpha-glycyrrhetinic acid inhibits the reaction [BMP2 protein results in increased expression of ALPL mRNA] (PMID 21910061)
- 18alpha-glycyrrhetinic acid inhibits the reaction [Ethinyl Estradiol results in increased expression of ALPL protein] (PMID 38244730)
- 18alpha-glycyrrhetinic acid inhibits the reaction [RUNX2 protein results in increased expression of ALPL mRNA] (PMID 21910061)
- 18alpha-glycyrrhetinic acid inhibits the reaction [1-Naphthylisothiocyanate results in increased expression of ATP8B1 mRNA] (PMID 28549656)
- 18alpha-glycyrrhetinic acid inhibits the reaction [BMP2 protein results in increased activity of BGLAP protein] (PMID 21910061)
- 18alpha-glycyrrhetinic acid inhibits the reaction [BMP2 protein results in increased expression of BGLAP mRNA] (PMID 21910061)
- 18alpha-glycyrrhetinic acid inhibits the reaction [RUNX2 protein results in increased expression of BGLAP mRNA] (PMID 21910061)
- 18alpha-glycyrrhetinic acid inhibits the reaction [BMP2 protein results in increased activity of RUNX2 protein] (PMID 21910061)
- 18alpha-glycyrrhetinic acid inhibits the reaction [BMP2 protein results in increased expression of COL1A1 mRNA] (PMID 21910061)
- 18alpha-glycyrrhetinic acid inhibits the reaction [BMP2 protein results in increased expression of SP7 mRNA] (PMID 21910061)
- 18alpha-glycyrrhetinic acid inhibits the reaction [lipopolysaccharide, Escherichia coli O111 B4 results in increased secretion of CXCL15 protein] (PMID 21644799)
- 18alpha-glycyrrhetinic acid inhibits the reaction [Ethinyl Estradiol results in increased expression of CXCR3 mRNA] (PMID 38244730)
- 18alpha-glycyrrhetinic acid inhibits the reaction [1-Naphthylisothiocyanate results in decreased expression of CYP7A1 mRNA] (PMID 28549656)
- 18alpha-glycyrrhetinic acid inhibits the reaction [Ethinyl Estradiol results in increased expression of GOT1 protein] (PMID 38244730)
- 18alpha-glycyrrhetinic acid inhibits the reaction [1-Naphthylisothiocyanate results in increased activity of GPT protein] (PMID 28549656)
- 18alpha-glycyrrhetinic acid inhibits the reaction [Ethinyl Estradiol results in increased expression of GPT protein] (PMID 38244730)
- 18alpha-glycyrrhetinic acid inhibits the reaction [lipopolysaccharide, Escherichia coli O111 B4 results in increased secretion of IL6 protein] (PMID 21644799)
- 18alpha-glycyrrhetinic acid inhibits the reaction [Lipopolysaccharides results in increased expression of IL6 protein] (PMID 24849676)
- 18alpha-glycyrrhetinic acid inhibits the reaction [1-Naphthylisothiocyanate results in increased expression of MTTP mRNA] (PMID 28549656)
- 18alpha-glycyrrhetinic acid inhibits the reaction [lipopolysaccharide, Escherichia coli O111 B4 results in increased expression of NOS2 mRNA] (PMID 21644799)
- 18alpha-glycyrrhetinic acid inhibits the reaction [lipopolysaccharide, Escherichia coli O111 B4 results in increased expression of NOS2 protein] (PMID 21644799)
- 18alpha-glycyrrhetinic acid inhibits the reaction [1-Naphthylisothiocyanate results in increased expression of NPC1L1 mRNA] (PMID 28549656)
- 18alpha-glycyrrhetinic acid inhibits the reaction [lipopolysaccharide, Escherichia coli O111 B4 results in increased expression of PTGS2 mRNA] (PMID 21644799)
- 18alpha-glycyrrhetinic acid inhibits the reaction [lipopolysaccharide, Escherichia coli O111 B4 results in increased expression of PTGS2 protein] (PMID 21644799)
- 18alpha-glycyrrhetinic acid inhibits the reaction [Ethinyl Estradiol results in increased expression of RORC mRNA] (PMID 38244730)
- 18alpha-glycyrrhetinic acid inhibits the reaction [1-Naphthylisothiocyanate results in increased expression of SLC51B mRNA] (PMID 28549656)
- 18alpha-glycyrrhetinic acid inhibits the reaction [1-Naphthylisothiocyanate results in increased expression of SLCO1A4 mRNA] (PMID 28549656)
- 18alpha-glycyrrhetinic acid inhibits the reaction [lipopolysaccharide, Escherichia coli O111 B4 results in increased secretion of TNF protein] (PMID 21644799)

Effects on cell and tissue processes:
- 18alpha-glycyrrhetinic acid inhibits the reaction [1-Naphthylisothiocyanate results in increased alkaline phosphatase activity], in Serum (PMID 28549656)
- 18alpha-glycyrrhetinic acid inhibits the reaction [1-Naphthylisothiocyanate results in increased L-aspartate:2-oxoglutarate aminotransferase activity], in Serum (PMID 28549656)
